Organism: Coxiella burnetii (strain CbuK_Q154) (Coxiella burnetii (strain Q154))

Sub-pathway: AMP from ADP
Step 1 of 1: Adenylate kinase, gene adk (CbuK_1404), UniProt B6J8H9, EC 2.7.4.3
  AMP + ATP = 2 ADP [RHEA:12973]
  Location: Cytoplasm
  Evidence for the pathway: by sequence model

Pathway: AMP biosynthesis via salvage pathway (purine metabolism) in Coxiella burnetii (strain CbuK_Q154) (Coxiella burnetii (strain Q154)).
